Drosophila IMD pathway ( Drosophila IMD pathway )

Organism: Drosophila melanogaster
Source: INOH (Pathway Commons 12) MI0016727

PMID: 16497588, 15252032, 12732719, 12495727, 15760446

Contains the pathways:
- Expression of diptericin by Relish ( Drosophila IMD pathway )
- Expression of defensin by DIF:Relish ( Drosophila IMD pathway )
- Expression of antimicrobial peptide by Relish ( Drosophila IMD pathway )
- Expression of attacin by Relish ( Drosophila IMD pathway )
- JNK cascade (Drosophila) ( Drosophila IMD pathway )
- Expression of drosocin by Relish ( Drosophila IMD pathway )
- Expression of cecropin by Relish ( Drosophila IMD pathway )

Steps, following the curated links (steps without a link are placed after those that make their inputs):

1. Binding
PGRP-LC [integral component of plasma membrane] + DAP-PGN [extracellular] → PGN:PGRP-LC [plasma membrane]
Where:
  DAP-PGN = peptidoglycan
  PGN:PGRP-LC = complex of PGRP-LC, DAP-PGN
PMID: 15476918, 15760446
Leads to: step 2

2. Binding
IMD [cytosol] + PGN:PGRP-LC [plasma membrane] → PGN:PGRP-LC:IMD [plasma membrane]
Where:
  PGN:PGRP-LC:IMD = complex of PGN:PGRP-LC, IMD
PMID: 15760446
Leads to: step 3

3. Binding
PGN:PGRP-LC:IMD [plasma membrane] + dFADD [cytosol] → PGN:PGRP-LC:IMD:dFADD [plasma membrane]
Where:
  PGN:PGRP-LC:IMD:dFADD = complex of IMD, dFADD, PGN:PGRP-LC
PMID: 14751763, 12433364, 15653304
Leads to: step 4, step 7

4. Activation
dTAK1 → dTAK1_act
Location: cytosol
Regulated by: IMD [extrinsic component of cytoplasmic side of plasma membrane]
PMID: 14603309, 14751763, 15653304
Leads to: step 5

5. Phosphorylation
Kenny (key) → Kenny_p (key) {phosphorylated}
Location: cytosol
Catalyst: dTAK1_act
PMID: 15797509, 12464174, 14603309, 12495727, 16497588, 14751763
Leads to: step 6

6. Phosphorylation
Relish dimer {form 2} → Relish dimer {form 1}
Location: cytosol
Catalyst: ird5 (IKKbeta)
Where:
  Relish dimer {form 2} = complex of Relish, Relish
  Relish dimer {form 1} = complex of Relish_p {phosphorylated}, Relish_p {phosphorylated}
PMID: 15826489, 12732719, 15252032, 15760446, 14603309, 11018014
Leads to: step 8

7. Binding
PGN:PGRP-LC:IMD:dFADD [plasma membrane] + Dredd [cytosol] → PGN:PGRP-LC:IMD:dFADD:Dredd [plasma membrane]
Where:
  PGN:PGRP-LC:IMD:dFADD:Dredd = complex of Dredd, PGN:PGRP-LC, IMD, dFADD
PMID: 10934188, 14751763, 14603309, 12495727
Leads to: step 8

8. Cleavage
Relish dimer {form 1} → Rel49 dimer + Rel68 dimer(Relish)
Location: cytosol
Regulated by: Dredd [extrinsic component of cytoplasmic side of plasma membrane]
Where:
  Rel49 dimer = complex of Rel49_p, Rel49_p
  Rel68 dimer(Relish) = complex of Rel68, Rel68
PMID: 15252032, 12732719, 12495727, 15760446
Leads to: step 9

9. Translocation
Rel68 dimer(Relish) [cytosol] → Rel68 dimer(Relish) [nucleus]
PMID: 11269501, 12732719, 12495727

10. Binding
DAP-PGN + PGRP-LE → PGN:PGRP-LE
Location: extracellular
Where:
  PGN:PGRP-LE = complex of DAP-PGN, PGRP-LE
PMID: 15476918

11. Binding
Dnr-1 (dnr1) + Dredd → Dredd:Dnr-1
Location: cytosol
Where:
  Dredd:Dnr-1 = complex of Dredd, Dnr-1 (dnr1)
PMID: 15797509

Participating genes (sub-pathways included) (17): Def, Dif, DptA, Dredd, Dro, Fadd, IKKbeta, Jra, PGRP-LC, PGRP-LE, Rel, Tak1, bsk, dnr1, hep, kay, key
Homo sapiens genes: IGS_0000010, IGS_0000040, IGS_0000077, IMR_0001819, IMR_0001823, Q9NHG0